C1b-C2b:*-*:C1b+N1b-C1b+N2b; N1b-N2b:*-*:C1b+C1b-C1b+C2b
KEGG reaction class RC01819 (atom-type changes at the reaction centre, the different atoms and the matched atoms)

## Substrate-product pairs
- Spermidine / Dehydrospermidine
- [eIF5A-precursor]-deoxyhypusine / N-(4-Aminobutylidene)-[eIF5A-precursor]-lysine

## Reactions
- Spermidine + NAD+ <=> Dehydrospermidine + NADH + H+ (R07477)
- N-(4-Aminobutylidene)-[eIF5A-precursor]-lysine + NADH + H+ <=> [eIF5A-precursor]-deoxyhypusine + NAD+ (R07478)
